Organism: Bacillus subtilis 168
Source: SubtiWiki functional category

Genes and their functions:
- kinA (BSU_13990): initiation of sporulation
   product: two-component sensor kinase
   reaction: autophosphorylation, phosphorylation of spo0F; mainly active in the older, inner regions of a colony (with kinB) [PMID 21097618]; ATP + protein L-histidine => ADP + protein N-phospho-L-histidine (according to UniProt)
   effectors: interaction with pxpB or sda inhibits autophosphorylation of kinA [PMID 9334321, 15023339]; autophosphorylation is inhibited by sivA and bslA [PMID 23335417]; activated by interaction with NAD(+) that indicated poor respiratory activity of the cell [PMID 23599347], this has been falsified [PMID 28449380]
   modification: autophosphorylation on a His residue
   localization: cytoplasm
- kinB (BSU_31450): initiation of sporulation
   product: two-component sensor kinase
   reaction: autophosphorylation, phosphorylation of spo0F; mainly active in the older, inner regions of a colony (with kinA) [PMID 21097618]; senses potassium level in the medium during initiation of sliding [PMID 26152584]; senses changes in respiratory activity [PMID 23599347]; senses nutrient starvation in MM medium to initiate sporulation [PMID 29314743]; ATP + protein L-histidine => ADP + protein N-phospho-L-histidine (according to UniProt)
   effectors: activity is triggered at low respiratory activity, this depends on a functional interaction with the respiration apparatus [PMID 23599347]
   modification: autophosphorylation on a His residue
   localization: cell membrane (integral membrane protein) [PMID 23599347]
- kinC (BSU_14490): initiation of sporulation
   product: two-component sensor kinase
   reaction: autophosphorylation, phosphorylation and dephosphorylation of spo0F as part of the phosphorelay [PMID 35012345]; direct phosphorylation of spo0A [PMID 19114652]; mainly active in the younger, outer regions of a colony (with kinD) [PMID 21097618]; phosphorylates spo0A in response to the presence of surfactin [PMID 22882210], this has been refuted [PMID 25701730]; required for initiation of sliding together with kinB [PMID 26152584]
   effectors: activity is triggered by potassium leakage [PMID 19114652], this has been refuted [PMID 25701730]; activity is triggered by polyisoprenoid lipids formed by yisP [PMID 20713508]; activity is stimulated by the interaction with floT [PMID 26297017]
   modification: autophosphorylation on a His residue
   localization: cell membrane (Heterogeneous) [PMID 16479537]; co-localizes with floT in discrete foci in the membrane [PMID 20713508]; the localization of kinC in membrane microdomains depends on floA and floT [PMID 22882210], this has been refuted [PMID 25701730]
- kinD (BSU_13660): initiation of sporulation
   product: two-component sensor kinase
   reaction: autophosphorylation, phosphorylation of spo0F, regulates the onset of sporulation by inhibiting the activity of spo0A until matrix, or a component therein, is sensed PubMed; dual role as a phosphatase or a kinase, activity is linked to the presence of extracellular matrix in the biofilms [PMID 20689749]; mainly active in the younger, outer regions of a colony (with kinC) [PMID 21097618]; ATP + protein L-histidine => ADP + protein N-phospho-L-histidine (according to UniProt)
   effectors: activity is stimulated by direct or indirect interaction with med [PMID 21622736]; may respond to the presence of extracellular glycerol bioRxiv; L-malate seems to trigger KinD activity [PMID 22716461], but this effect may be indirect due to the excretion of pyruvate that directly binds the extracytoplasmic sensing domain of KinD [PMID 23436677]; kinase activity is triggered and phosphatase activity is decreased by increased osmotic pressure [PMID 22882172]; activity is triggered in the presence of glycerol + manganese [PMID 23564171]
   modification: autophosphorylation on a His residue
   localization: cell membrane (according to UniProt)
- kinE (BSU_13530): initiation of sporulation
   product: two-component sensor kinase
   reaction: autophosphorylation, phosphorylation of spo0F; ATP + protein L-histidine => ADP + protein N-phospho-L-histidine (according to UniProt)
   modification: autophosphorylation on a His residue

This is the category The kinases

Parent categories: Information processing > Regulation of gene expression > phosphorelay
